Subunit: SERPINA5
Organism: Homo sapiens

Complexes listed under this subunit:
- SERPINA5 x8 [PDB; PDB:3dy0, PDB:2ol2, PDB:2hi9, PDB:1lq8]
- PCI-PSA-SCG2 complex: SERPINA5, KLK3, SCG2 [CORUM, Compleat; PMID 17253189]